Trichodiene (cpd01280) in ModelSEED biochemistry

formula C15H24, charge 0, mass 204.0; SMILES C=C1CCC[C@]1(C)[C@]1(C)CC=C(C)CC1; InChIKey YFLSTROSSKYYNK-CABCVRRESA-N

Synonyms: (4S)-1,4-dimethyl-4-[(1S)-1-methyl-2-methylidenecyclopentyl]cyclohexene; 1,4-dimethyl-4-(1-methyl-2-methylenecyclopentyl)cyclohexene

KEGG C01860; MetaCyc TRICHODIENE-CPD; ChEBI 15861

Formed in:
- Farnesyldiphosphate => PPi + Trichodiene (rxn01657, EC 4.2.3.6)
- NPP => PPi + Trichodiene (rxn02658)
Consumed in:
- Trichodiene => Nivalenol (rxn02657)
- O2 + Trichodiene + Reduced flavin <=> H2O + H+ + Flavin + 2-hydroxy trichodiene (rxn42211)